EC 2.1.1.317: sphingolipid C9-methyltransferase (BRENDA)
Reaction: S-adenosyl-L-methionine + a (4E,8E)-sphinga-4,8-dienine ceramide = S-adenosyl-L-homocysteine + a 9-methyl-(4E,8E)-sphinga-4,8-dienine ceramide
Class: Transferases > Transferring one-carbon groups > Methyltransferases
Synonyms: C9-methyltransferase for sphingolipid 1, MTS1

Protein in Komagataella pastoris: PAS_chr4_0465 (Q2QJ12) (i.e. Pichia pastoris) [Ternes 2006]
Natural substrates and products in Komagataella pastoris: S-adenosyl-L-methionine + a (4E,8E)-sphinga-4,8-dienine ceramide -> S-adenosyl-L-homocysteine + a 9-methyl-(4E,8E)-sphinga-4,8-dienine ceramide [Ternes 2006]
Cofactors in Komagataella pastoris: S-adenosyl-L-methionine [Ternes 2006]
Function in Komagataella pastoris: evolution (the enzyme belongs to the superfamily of S-adenosylmethionine-dependent methyltransferases and shows highest sequence similarity to plant and bacterial cyclopropane fatty acid synthases, genetic organization and clustering of SAM-dependent methyltransferase sequences, phylogenetic profiling of SAM-dependent methyltransferases, overview) [Ternes 2006]; malfunction (a Pichia pastoris knock-out strain of the sphingolipid C9-methyltransferase lacks C9-methylated glucosylceramides) [Ternes 2006]; analysis of the sphingoid base composition of wild-type strains and Saccharomyces cerevisiae strain recombinantly expressing the enzyme [Ternes 2006]
Localisation in Komagataella pastoris: membrane (membrane-bound) [Ternes 2006]
Variants in Komagataella pastoris: construction of a Pichia pastoris knock-out strain lacking sphingolipid C9-methyltransferase, the strain contains only non-methylated glucosylceramides [Ternes 2006]
Cloning in Komagataella pastoris: DNA and amino acid sequence determination and analysis, genetic organization and clustering of SAM-dependent methyltransferase sequences, phylogenetic tree, recombinant enzyme functional expression in a Saccharomyces cerevisiae strain that is engineered to produce glucosylceramides suitable as a substrate for C9-methylation. C9-methylated sphingolipids are detected in the transformed strain expressing the candidate from Pichia pastoris, demonstrating its function as a sphingolipid C9-methyltransferase [Ternes 2006]

Protein in Candida albicans: gene mts1 [Oura 2010]
Natural substrates and products in Candida albicans: S-adenosyl-L-methionine + a (4E,8E)-sphinga-4,8-dienine ceramide -> S-adenosyl-L-homocysteine + a 9-methyl-(4E,8E)-sphinga-4,8-dienine ceramide [Oura 2010]
Cofactors in Candida albicans: S-adenosyl-L-methionine [Oura 2010]
Function in Candida albicans: malfunction (the Candida albicans mts1 disruptant had a decreased hyphal growth rate compared to the wild-type strain. The mts1 disruptant grows similarly to wild-type in medium containing SDS or fluconazole. The membrane structure of the mts1 disruptant is not disturbed, mutant phenotype, overview) [Oura 2010]; physiological function (C9-methylated glucosylceramide is a fungus-specific sphingolipid. This lipid is a major membrane component in the cell and is thought to play important roles in the growth and virulence of several fungal species. The enzyme is involved in hyphal elongation. The C9-methyl group of a long-chain base in glucosylceramides plays an important role in the hyphal elongation of Candida albicans independent of lipid membrane disruption) [Oura 2010]
Variants in Candida albicans: construction of a mts1 disruptant mutant strain MTS105 that lacks (E,E)-9-methylsphinga-4,8-dienine in its glucosylceramides and contains (E)-sphing-4-enine and (E,E)-sphinga-4,8-dienine. Reintroducing the MTS1 gene into the mts1 disruptant restores the synthesis of (E,E)-9-methylsphinga-4,8-dienine in the glucosylceramides [Oura 2010]
Cloning in Candida albicans: gene mts1, orf19.4831, cloning in Escherichia coli strain DH5alpha [Oura 2010]
Names used in Candida albicans: C9-methyltransferase for sphingolipid 1 [Oura 2010]; MTS1 [Oura 2010]

Protein in Aspergillus nidulans: smtB (Q5AWF5), smtA (Q5B192) [Fernandes 2016]
Function in Aspergillus nidulans: malfunction (increased levels of unmethylated glucosylceramide are observed in smtA mutants. DELTAsmtA and wild-type cells show a similar 9-methyl-glucosylceramide content) [Fernandes 2016]; malfunction (increased levels of unmethylated glucosylceramide are observed in smtB mutants. DELTAsmtB cells show activity reduced by 50%. The compromised 9-methyl-glucosylceramide production in the DELTAsmtB strain is not accompanied by reduced filamentation or defects in cell polarity) [Fernandes 2016]
Names used in Aspergillus nidulans: smtA [Fernandes 2016]; SmtB [Fernandes 2016]

Protein in Cryptococcus neoformans var. grubii: serotype A [Singh 2015]
Function in Cryptococcus neoformans var. grubii: malfunction (DELTAsmt1 mutants lacking the sphingolipid C9 methyltransferase gene (SMT1) are attenuated in virulence and have a growth defect at 37 °C, in neutral/alkaline pH and 5 % CO2 environments) [Singh 2015]; physiological function (the enzyme adds a methyl group to position nine of the sphingosine backbone of ceramide. The sphingolipid glucosylceramide and factors involved in the fungal GlcCer pathways are an integral part of fungal virulence, especially in fungal replication at 37 °C, in neutral/alkaline pH and 5 % CO2 environments (e.g. alveolar spaces)) [Singh 2015]
Names used in Cryptococcus neoformans var. grubii: SMT1 [Singh 2015]

Protein in Komagataella pastoris GS115: PAS_chr4_0465 (Q2QJ12) (i.e. Pichia pastoris) [Ternes 2006]
Natural substrates and products in Komagataella pastoris GS115: S-adenosyl-L-methionine + a (4E,8E)-sphinga-4,8-dienine ceramide -> S-adenosyl-L-homocysteine + a 9-methyl-(4E,8E)-sphinga-4,8-dienine ceramide [Ternes 2006]

References:
[Ternes 2006] Ternes, P.; Sperling, P.; Albrecht, S.; Franke, S.; Cregg, J.M.; Warnecke, D.; Heinz, E. Identification of fungal sphingolipid C9-methyltransferases by phylogenetic profiling (2006), J. Biol. Chem., 281, 5582-5592.
[Oura 2010] Oura, T.; Kajiwara, S. Candida albicans sphingolipid C9-methyltransferase is involved in hyphal elongation (2010), Microbiology, 156, 1234-1243.
[Singh 2015] Singh, A.; Rella, A.; Schwacke, J.; Vacchi-Suzzi, C.; Luberto, C.; Del Poeta, M. Transmembrane transporter expression regulated by the glucosylceramide pathway in Cryptococcus neoformans (2015), BMC Res. Notes, 8, 861 .
[Fernandes 2016] Fernandes, C.; de Castro, P.; Singh, A.; Fonseca, F.; Pereira, M.; Vila, T.; Atella, G.; Rozental, S.; Savoldi, M.; Del Poeta, M.; Goldman, G.; Kurtenbach, E. Functional characterization of the Aspergillus nidulans glucosylceramide pathway reveals that LCB DELTA8-desaturation and C9-methylation are relevant to filamentous growth, lipid raft localization and Psd1 defensin activity (2016), Mol. Microbiol., 102, 488-505 .